Predicted human protein complexes, hu.MAP 2.0, confidence level 4 of 5 (1 is the highest)

Complex 00679: BAIAP2L1, GPRC5C, NMT2
Complex 00681: STEEP1, CACTIN
Complex 00683: HECTD3, ZZEF1, YJU2B
Complex 00687: KLHDC3, BRAP
Complex 00690: SAMD4B, GARRE1, CAMKK1
Complex 00700: DDX19A, DDX25, TTC38, PFAS, GFUS
Complex 00701: DEPDC5, BMT2
Complex 00702: TRMT2B, PPTC7, MOCS1, OXLD1, FMC1
Complex 00703: ARHGEF11, CARMIL1, PAK5, PAK4, PAK6
Complex 00704: PPP2R2C, PPP2R2B, IER5
Complex 00705: PRKRIP1, SNRNP25, FARP1, SNRPN, DPP8
Complex 00706: PPP1R21, CRYZL1, PLXNA4
Complex 00708: PRRC2B, EIF3CL, EIF3G, EIF3B, EIF3M, EIF3F, EIF3H, EIF3I, EIF3E, EIF3D, EIF3J, EIF3C, EIF3K, EIF3A, EIF3L
Complex 00711: ATP1B4, ATP1A4, CHRM3
Complex 00712: LILRA1, LRRC34, LILRB3, LILRA6
Complex 00713: KANK4, TLN2, RGCC
Complex 00716: KYAT1, ASPDH, SNX12, PSAT1, RBKS
Complex 00719: SLC25A32, SPATA6, NEDD8-MDP1
Complex 00721: TMEM205, TRDN
Complex 00722: NCKAP5L, FKBP15, EXOC1
Complex 00726: TNFRSF8, CCDC112, NOL4L, NOL4, TEX9
Complex 00729: ANAPC13, ANAPC16, ANAPC10, ANAPC15, ANAPC2, ANAPC4, ANAPC1, ANAPC7, ANAPC5, CDC27, CDC23, FBXO5, CDC16, CDC26, FZR1
Complex 00730: PIK3CD, PIK3CB, PIK3R2, PIK3R3, PIK3R1, PIK3CA, IRS2
Complex 00733: TCL1B, HPS5
Complex 00734: PFKP, UGP2, PFKL
Complex 00736: TSPAN2, PTGFRN, SNX13, SNX14
Complex 00737: COL18A1, SIAE
Complex 00738: TMEM147, PACC1, NOP9
Complex 00740: SPANXN3, FBXO17, SARS2, FBXW2
Complex 00741: SMARCAL1, ECPAS, ARMC6, GCN1, XPO1
Complex 00746: ABHD8, TCAIM, IPMK, LMO2, MN1
Complex 00750: HDAC11, GCFC2
Complex 00755: CYP4X1, PPFIA1, NF2
Complex 00756: LRRC57, MACIR
Complex 00759: GRIP1, FNTA, FNTB
Complex 00766: BET1, NAPA
Complex 00773: COMMD10, DENND10, VPS26C, CCDC22, CCDC93, COMMD4, COMMD1, COMMD6, VPS35L, COMMD5, COMMD9, COMMD2, COMMD8, COMMD7, COMMD3, VPS29
Complex 00778: ZBTB21, ABTB1
Complex 00782: SECTM1, CD7
Complex 00786: GALNT18, FBXO21, IDS